Reaction: Leucyl-leucine [side 1] = Leucyl-leucine [side 2]
Mass and charge balanced. Transport between compartments.

The same reaction in each source database:
- BiGG: Leucylleucine [model boundary] = Leucylleucine [extracellular]
- BiGG: Leucylleucine [extracellular] = Leucylleucine [cytosol]
- BiGG: Leucylleucine [periplasm] = Leucylleucine [extracellular]
- VMH: Leucylleucine [cytosol] => Leucylleucine [extracellular]

Names: Exchange reaction for leucylleucine; Transport of Leucylleucine, Reversible; Leucylleucine transport via diffusion extracellular to periplasm

Source identifiers: BiGG EX_leuleu_e, BiGG LEULEUt, BiGG LEULEUtex, VMH LEULEUt
MetaNetX MNXR143018
